# myeloid-associated differentiation marker
KEGG ortholog K28658
Symbol: MYADM

Functional classification
  KEGG Orthology (KO) > Brite Hierarchies > Protein families: signaling and cellular processes > Transporters
  Transporters > Other transporters > Pores ion channels

Genes in model organisms
  Homo sapiens (human): MYADML2, MYADM
  Mus musculus (house mouse): Gm15881, Myadm, Myadml2
  Rattus norvegicus (rat): 100912321, Myadml2, Myadm
  Danio rerio (zebrafish): myadma, 100536607, zgc:77748, myadmb, myadml2

Cross-references
  TC: 1.A.64.3

References
  Cui W et al. Cloning of human myeloid-associated differentiation marker (MYADM) gene whose expression was up-regulated in NB4 cells induced by all-trans retinoic acid. Mol Biol Rep 28:123-38 (2001) doi:10.1023/a:1015288412047
  Dy ABC et al. Myeloid-associated differentiation marker is a novel SP-A-associated transmembrane protein whose expression on airway epithelial cells correlates with  asthma severity. Sci Rep 11:23392 (2021) doi:10.1038/s41598-021-02869-w
